SARNP (SAP domain containing ribonucleoprotein)
Signalling relations curated in SPIKE. Organism: Homo sapiens.

- Interacts with: DDX39B (Y2H) [PMID 14667819]